MNXR100734: Homoserine dehydrogenase

Reaction: H(+) (MNXM1) + L-aspartate 4-semialdehyde (MNXM361) + NADPH (MNXM738702) = L-homoserine (MNXM353) + NADP(+) (MNXM5)
Mass and charge balanced.
Compounds:
- H(+) (MNXM1; mnx:PROTON), H, charge 1, SMILES [H+]
- L-aspartate 4-semialdehyde (MNXM361; chebi:537519), C4H7NO3, charge 0, SMILES [NH3+][C@@H](CC=O)C(=O)[O-]
- NADPH (MNXM738702; chebi:57783), C21H26N7O17P3, charge -4, SMILES NC(=O)C1=CN([C@@H]2O[C@H](COP(=O)([O-])OP(=O)([O-])OC[C@H]3O[C@@H](N4C=NC5=C4N=CN=C5N)[C@H](OP(=O)([O-])[O-])[C@@H]3O)[C@@H](O)[C@H]2O)C=CC1
- L-homoserine (MNXM353; chebi:57476), C4H9NO3, charge 0, SMILES [NH3+][C@@H](CCO)C(=O)[O-]
- NADP(+) (MNXM5; chebi:58349), C21H25N7O17P3, charge -3, SMILES NC(=O)C1=CC=C[N+]([C@@H]2O[C@H](COP(=O)([O-])OP(=O)([O-])OC[C@H]3O[C@@H](N4C=NC5=C4N=CN=C5N)[C@H](OP(=O)([O-])[O-])[C@@H]3O)[C@@H](O)[C@H]2O)=C1
EC numbers: 1.1.1.3 (homoserine dehydrogenase)

The same reaction in each source database:
- BiGG HSDH (Homoserine dehydrogenase): L-Homoserine + Nicotinamide adenine dinucleotide phosphate = L-Aspartate 4-semialdehyde + H+ + Nicotinamide adenine dinucleotide phosphate - reduced
- BiGG HSDy (Homoserine dehydrogenase (NADPH)): L-Aspartate 4-semialdehyde + H+ + Nicotinamide adenine dinucleotide phosphate - reduced = L-Homoserine + Nicotinamide adenine dinucleotide phosphate
- KEGG R01775 (L-homoserine:NADP+ oxidoreductase): L-Homoserine + NADP+ <=> L-Aspartate 4-semialdehyde + NADPH + H+
- Rhea 15761: L-homoserine + NADP(+) = L-aspartate 4-semialdehyde + NADPH + H(+)
- SABIO-RK 1868: NADP+ + L-Homoserine = H+ + NADPH + L-Aspartate 4-semialdehyde
- ModelSEED rxn01302 (L-homoserine:NADP+ oxidoreductase; HSD; HSDH; Homoserine dehydrogenase; L-Homoserine:NADP+ oxidoreductase; L-homoserine:NAD(P)+ oxidoreductase; R01775; homoserine dehydrogenase; homoserine dehydrogenase (NADP), irreversible; homoserine dehydrogenase (NADPH); homoserinedehydrogenase-NADPH): NADP + L-Homoserine = NADPH + H+ + L-Aspartate4-semialdehyde
- ModelSEED rxn27932 (Homoserine dehydrogenase; HOMOSERDEHYDROG-RXN.d.chlamyexp.NADP_NADPH; HSD; HSDH; L-Homoserine:NADP+ oxidoreductase; L-homoserine:NAD(P)+ oxidoreductase; L-homoserine:NADP+ oxidoreductase; homoserine dehydrogenase; homoserine dehydrogenase (NADP), irreversible; homoserine dehydrogenase (NADPH); homoserinedehydrogenase-NADPH): NADP + L-Homoserine = NADPH + H+ + L-Aspartate4-semialdehyde
- VMH HSDy: Nicotinamide adenine dinucleotide phosphate + L-homoserine => Nicotinamide adenine dinucleotide phosphate - reduced + h + L-Aspartate 4-semialdehyde
